A glycan

[Properties]
Mass: 2045.8
Composition: (Glc)3 (GlcNAc)2 (Man)7

The glycan described above: (Glc)3 (GlcNAc)2 (Man)7
KEGG glycan G04412

[Cross-references]
CCSD
GlyTouCan: G52070UO
JCGGDB: JCGG-STR010926
